Pathway: phospholipid metabolism
Organism: Blochmanniella pennsylvanica (strain BPEN)

Class: Lipid metabolism

Member: Phosphate acyltransferase, gene plsX (BPEN_419), UniProt Q492Q3, EC 2.3.1.274
  a fatty acyl-[ACP] + phosphate = an acyl phosphate + holo-[ACP] [RHEA:42292]
  Location: Cytoplasm
  Function: Catalyzes the reversible formation of acyl-phosphate (acyl-PO(4)) from acyl-[acyl-carrier-protein] (acyl-ACP). This enzyme utilizes acyl-ACP as fatty acyl donor, but not acyl-CoA.
  Evidence for the pathway: by sequence model
Member: Glycerol-3-phosphate acyltransferase, gene plsY (BPEN_061), UniProt Q493X7, EC 2.3.1.275
  an acyl phosphate + sn-glycerol 3-phosphate = a 1-acyl-sn-glycero-3-phosphate + phosphate [RHEA:34075]
  Location: Cell inner membrane; Multi-pass membrane protein
  Evidence for the pathway: by sequence model
